MNXR178682: TRANS-RXNAVI-26361.ce

Reaction: lipid [side 1] = lipid [side 2]
Mass and charge balanced. Transport between compartments.

The same reaction in each source database:
- ModelSEED rxn29317 (TRANS-RXNAVI-26361.ce): Lipid [outside] = Lipid [inside]
